Nalpha-Amidino-L-arginine
KEGG compound C22990

[Reactions]
- 2 L-Arginine <=> Nalpha-Amidino-L-arginine + L-Ornithine (R13430, EC 2.1.4.5)
